Target: TMEM101
Organism: Homo sapiens
Identifier: Q96IK0
Protein name: Transmembrane protein 101

Regulation collected from pathway and interaction resources:
AR (Androgen receptor) regulates transcription of TMEM101 [HTRIdb; PMID 20610535]

Intercellular roles and location: intracellular, transmembrane